Relations of Homo sapiens 2-aminoacrylate in HumanCyc, through Pathway Commons
The pairs below are inferred automatically from reactions and complexes. Any citations are for those, not for the pair itself.

2-aminoacrylate is produced from L-cysteine zwitterion.
2-aminoacrylate is used to produce ammonium; pyruvate.